Regulon: PdhR regulon
Organism: Shewanella denitrificans OS217
Source: RegPrecise 3
Regulator type: Transcription factor
Regulation mode: repressor
Size: 9 genes in 4 operons
Method: comparative genomics reconstruction; positions are relative to the first gene's start codon
Biological process: Pyruvate metabolism
Effector: Pyruvate
Regulator family: GntR/Others
Regulator locus tag: Sden_3384
Regulog: PdhR - Shewanellaceae

Regulated operons:
Operon pflX
  Site: AATTGGTCTTACCAATA at -180 (score 6.1)
  pflX (Sden_2405): pyruvate formate lyase-related hypothetical transporter
Operon pdhR-aceE-aceF-lpdA
  Sites: AAATGGTCTGACCCCTT at -185 (score 4.8); AATTGGTAAGACCAATT at -38 (score 6.4)
  pdhR (Sden_3384): Transcriptional repressor for pyruvate dehydrogenase complex, GntR family
  aceE (Sden_3383): Pyruvate dehydrogenase E1 component (EC 1.2.4.1)
  aceF (Sden_3382): Dihydrolipoamide acetyltransferase component of pyruvate dehydrogenase complex (EC 2.3.1.12)
  lpdA (Sden_3381): Dihydrolipoamide dehydrogenase of pyruvate dehydrogenase complex (EC 1.8.1.4) @ Dihydrolipoamide dehydrogenase (EC 1.8.1.4)
Operon pflB-pflA
  Site: AATTGGTCTTACCAATA at -165 (score 6.1)
  pflB (Sden_2406): Pyruvate formate-lyase (EC 2.3.1.54)
  pflA (Sden_2407): Pyruvate formate-lyase activating enzyme (EC 1.97.1.4)
Operon aceB-aceA
  Sites: CCTTGGTCATACCAATT at -258 (score 5.5); GCTTGGTCTTACCAATT at -166 (score 5.7)
  aceB (Sden_1245): Malate synthase (EC 2.3.3.9)
  aceA (Sden_1246): Isocitrate lyase (EC 4.1.3.1)
